Mammary Cell Proliferation Network
A Novel Knowledge-Driven Systems Biology Approach for Phenotype Prediction upon Genetic Intervention. Rui Chang, et al. IEEE/ACM Trans Comput Biol Bioinform. ;8(5):1170-1182. PMC3211072, F4

Mammary Cell Proliferation Network. Blue arrow means activation and red arrow means inhibition. Cytokine TGFβ inhibits cell growth promoter, c-MYC. In additional, c-MYC promotes cell proliferation by repressing several cell growth suppressor proteins, p15, p21. TGFβ elevates activity of three cyclin-dependent kinase’s inhibitor: p15, p21 and p27. p15, p21 and p27 inhibit the complex formation between cyclinD and CDK4,6 and p27, p21 further prevent cyclinE-CDK2’s activation. TGFβ elevates expression of CDK4/6-specific inhibitor p15. p27 binds to CDK4,6 to form a complex, meanwhile, p27 is released from this protein complex under the presence of p15. p15 indirectly stimulates the surge of p27. CyclinD1 and CDKs 4,6 form a complex which drives the cell proliferation in combination with complex formed by cyclinE and CDK2. Besides TGFβ pathway, hyperactive Ras signaling regulates cell developments and promotes cell growth. (a) Dynamic Bayesian Network. (b) 2-Time-Slice Bayesian Network.
